Disease: PEBAT
KEGG disease H02261
Also called: Early-onset progressive encephalopathy with brain atrophy and thin corpus callosum
Category: Nervous system disease

Early-onset progressive encephalopathy with brain atrophy and thin corpus callosum (PEBAT) is an autosomal recessive neurodevelopmental and neurodegenerative disorder. Clinical features include developmental delay and profound intellectual disability, seizures, progressive spasticity, and early-onset cortical atrophy. Mutations in TBCD cause PEBAT. TBCD encodes one of the five co-chaperones playing a pivotal role in microtubule assembly.

[Genes]
  TBCD (tubulin folding cofactor D)

[Classification]
  Human diseases in ICD-11 classification > 08 Diseases of the nervous system > Other disorders of the nervous system > 8E47  Encephalopathy, not elsewhere classified

[Cross-references]
  ICD-11: 8E47
  OMIM: 617193

[References]
  Flex E et al. Biallelic Mutations in TBCD, Encoding the Tubulin Folding Cofactor D, Perturb Microtubule Dynamics and Cause Early-Onset Encephalopathy. Am J Hum Genet 99:962-973 (2016) doi:10.1016/j.ajhg.2016.08.003
  Miyake N et al. Biallelic TBCD Mutations Cause Early-Onset Neurodegenerative Encephalopathy. Am J Hum Genet 99:950-961 (2016) doi:10.1016/j.ajhg.2016.08.005
